Organism: Homo sapiens
Category: Metabolic

## Compounds and other labels in the diagram
1-Methylhistidine

Pathway: NITROGEN METABOLISM (PW122315)